Organism: Homo sapiens
Source: CORUM
Cell line: HeLa cells
Purification: coimmunoprecipitation
Reference: PMID 31067471

Subunits (2):
- SLC12A2 (solute carrier family 12 member 2): Solute carrier family 12 member 2
- SLC7A5 (solute carrier family 7 member 5): Large neutral amino acids transporter small subunit 1

Complex: SLC12A2-SLC7A5 complex
NKCC1 (SLC12A2), a known regulator of cell volume, is present in complex with LAT1. NKCC1 depletion or deletion enhances LAT1 activity, as well as activation of Akt and Erk, leading to activation of mTORC1 in cells, colonic organoids.
Synonyms: LAT1-NKCC1 complex
Functions: regulation of TOR signaling
